Caption: a Radical inhibition and no light experiments; b Plausible photo-induced radical-mediated mechanistic pathway
Paper: Electrochemical cascade access to hetero[8]circulenes as potent organophotocatalysts for diverse C–X bond formations. Ahmed S. Gabr, et al. Nat Commun. 2025;16(NA). PMC12216941, F5
Pathway figure: Control experiments and plausible mechanism for the circulene-photo-catalyzed arylation reactions of 6 and 7
